Category: Psychogenic coma
Organism: Homo sapiens
Source: DisGeNet, disease

Members (5):
1. CPS1, CYP2D6, GCG, OXT, TSHB